MNXR166489: tRNA dimethylallyltransferase

Reaction: adenosine(37) in tRNA + dimethylallyl diphosphate = N(6)-dimethylallyladenosine(37) in tRNA + diphosphate
Not balanced or not checked.
Compounds:
- adenosine(37) in tRNA (MNXM1089942; rheaG:10162)
- dimethylallyl diphosphate (MNXM132; chebi:57623), C5H9O7P2, charge -3, SMILES CC(C)=CCOP(=O)([O-])OP(=O)([O-])[O-]
- N(6)-dimethylallyladenosine(37) in tRNA (MNXM1090079; rheaG:10375)
- diphosphate (MNXM11; chebi:33019), HO7P2, charge -3, SMILES [H]OP(=O)([O-])OP(=O)([O-])[O-]
EC numbers: 2.5.1.75 (tRNA dimethylallyltransferase)

The same reaction in each source database:
- Rhea 26482: adenosine(37) in tRNA + dimethylallyl diphosphate = N(6)-dimethylallyladenosine(37) in tRNA + diphosphate
